Methionyl peptide
KEGG compound C11440

## Properties
- Formula: C11H17N4O5SR3

## Reactions
- Formyl-L-methionyl peptide + H2O <=> Methionyl peptide + Formate (R05635, EC 3.5.1.88)

## Comment
- Generic compound in reaction hierarchy

## Cross-references
- PubChem: 13612
